Possible Homo sapiens genes, matched automatically to the figure's text: ZEB1, ZEB2, SMAD3, USF1, MDM2, TFE3, YBX1

Caption: Signaling loops initiated by TGF-β accelerate downstream action and effects via miRNAs. A) TGF-β increases miR-192 expression via Smad3 or p53. TGF-β1 gene expression is itself auto-upregulated by miR-192 through Zeb1/2. B) miR-192 enhances p53 levels via inhibition of Mdm2 (inhibitor of p53). p53 increases transcription of miR-192 through p53 responsive elements on the promoter. C) miR-200 family members can further augment their own expression through inhibition of Zeb1/2. Initial expression of miR-200 family can also be induced by miR-192 through Zeb1/2. D) The promoter of the non-coding RNA RP23 (the host gene of miR-216a and miR-217) also contains E-boxes and increased miR-216a also activates its own promoter through Tsc-22 and Tfe3. miR-216a/Ybx1 pathway can amplify the signaling initiated by TGF-β and miR-192.
Paper: MicroRNA Circuits in Transforming Growth Factor-β actions and Diabetic Nephropathy. Mitsuo Kato, et al. Semin Nephrol. ;32(3):253-260. PMC3407375, F3
Pathway figure: MicroRNA Circuits in Transforming Growth FactorB actions and Diabetic Nephropathy
